Signed pathway graph from Reactome. Organism: Homo sapiens.

- GBE1 activates or gives rise to (+) GYG1; GYG2

Genes (3): GBE1, GYG1, GYG2

Pathway: Glycogen branching enzyme transfers terminal alpha(1,4)glucose blocks to form alpha(1,6) branches